Type: protein
Organism: Homo sapiens

Curated causal relations that act on it:
1. NTN1 (Netrin-1) up-regulates the activity of [this protein] by binding.
  Evidence (PMID 18585357; Mus musculus, spinal cord): Here, we report that the Down's syndrome Cell Adhesion Molecule ([this protein]), a candidate gene implicated in the mental retardation phenotype of Down's syndrome, is expressed on spinal commissural axons, binds netrin-1, and is necessary for commissural axons to grow toward and across the midline. [this protein] and DCC can each mediate a turning response of these neurons to netrin-1.
2. Netrin (protein family: NTN3, NTN1, NTN4) up-regulates the activity of [this protein] by binding.
  Evidence (PMID 18585357; Mus musculus, spinal cord): Here, we report that the Down's syndrome Cell Adhesion Molecule ([this protein]), a candidate gene implicated in the mental retardation phenotype of Down's syndrome, is expressed on spinal commissural axons, binds netrin-1, and is necessary for commissural axons to grow toward and across the midline. [this protein] and DCC can each mediate a turning response of these neurons to netrin-1.
3. IPO5 (Importin-5) up-regulates the activity of [this protein] by relocalization.
  Evidence (PMID 30745319; Homo sapiens, neuron): [this protein] and DSCAML1 specifically interacted with the importin beta IPO5, whereas deletion of the identified NLSs abolished this specific interaction and suppressed nuclear translocation of the [this protein]/L1 ICDs in cell lines and cultured neurons. This suggests a direct role of IPO5 in the nuclear import of the [this protein]/L1 ICDs.
4. gamma-secretase (complex: PSEN1, NCSTN, APH1A, PSENEN) down-regulates the quantity of [this protein] by cleavage.
  Evidence (PMID 30745319; Homo sapiens, neuron): γ‐secretase‐mediated intra‐membrane cleavage of [this protein] receptors results in the release of the [this protein] ICD, which is likely proceeded by shedding of the [this protein] ectodomain. Interaction of IPO5 with the NLS of [this protein] then leads to importin‐mediated nuclear import of the [this protein] ICD. In the nucleus, the [this protein] ICD may regulate the transcription of genes involved in neuronal development and function, thereby regulating processes such as neurite outgrowth, branching, and repulsion, as well as synapse formation, axon guidance, and neuronal cell death and survival.

Regulated entity: DSCAM
Identifier: O60469
Protein name: Cell adhesion molecule DSCAM